EC 2.4.3.10: N-acetylglucosaminide alpha-(2,6)-sialyltransferase

Reaction catalysed:
- an N-acetyl-alpha-neuraminyl-(2->3)-beta-D-galactosyl-(1->3)-N-acetyl-beta-D-galactosaminyl derivative + CMP-N-acetyl-beta-neuraminate = an alpha-Neu5Ac-(2->3)-beta-D-Gal-(1->3)-[alpha-Neu5Ac-(2->6)]-beta-D-GalNAc derivative + CMP + H(+)
Other names: alpha-N-acetylneuraminyl-2,3-beta-galactosyl-1,3-N-acetylglucosaminide 6-alpha-sialyltransferase; N-acetylglucosaminide (alpha 2->6)-sialyltransferase; ST6GlcNAc
Comments:
- Attaches N-acetylneuraminic acid in alpha-2,6-linkage to N-acetyl-beta-D-glucosamine.
- The enzyme from rat liver also acts on beta-D-galactosyl-(1->3)-N-acetyl-beta-D-glucosaminyl residues, but more slowly.
- Formerly EC 2.4.99.22.
Class: Transferases (EC 2.-.-.-) > Glycosyltransferases (EC 2.4.-.-) > Sialyltransferases (EC 2.4.3.-)
Rhea reactions: an N-acetyl-alpha-neuraminyl-(2->3)-beta-D-galactosyl-(1->3)-N-acetyl-beta-D-galactosaminyl derivative + CMP-N-acetyl-beta-neuraminate = an alpha-Neu5Ac-(2->3)-beta-D-Gal-(1->3)-[alpha-Neu5Ac-(2->6)]-beta-D-GalNAc derivative + CMP + H(+) (RHEA:64148); alpha-Neu5Ac-(2->3)-beta-D-Gal-(1->3)-beta-D-GlcNAc-(1->3)-beta-D-Gal-(1->4)-D-Glc + CMP-N-acetyl-beta-neuraminate = alpha-Neu5Ac-(2->3)-beta-D-Gal-(1->3)-[alpha-Neu5Ac-(2->6)]-beta-D-GlcNAc-(1->3)-beta-D-Gal-(1->4)-D-Glc + CMP + H(+) (RHEA:64152)
